gossypol acetic acid
Mus musculus, Comparative Toxicogenomics Database, MeSH C028178

Interactions in context:
- [gossypol acetic acid results in increased abundance of Gossypol] promotes the reaction [ponatinib results in increased expression of BAX mRNA] (PMID 34699866)
- [gossypol acetic acid results in increased abundance of Gossypol] promotes the reaction [ponatinib results in decreased expression of BCL2 mRNA] (PMID 34699866)
- [gossypol acetic acid results in increased abundance of Gossypol] which results in decreased expression of BCL2 mRNA (PMID 34699866)
- ponatinib promotes the reaction [[gossypol acetic acid results in increased abundance of Gossypol] which results in decreased expression of BCL2 mRNA] (PMID 34699866)
- [gossypol acetic acid results in increased abundance of Gossypol] promotes the reaction [ponatinib results in increased expression of CASP9 protein] (PMID 34699866)
- [gossypol acetic acid results in increased abundance of Gossypol] which results in increased expression of CASP9 protein (PMID 34699866)
- ponatinib promotes the reaction [[gossypol acetic acid results in increased abundance of Gossypol] which results in increased expression of CASP9 protein] (PMID 34699866)
- [gossypol acetic acid results in increased abundance of Gossypol] promotes the reaction [ponatinib results in increased activity of CAT protein] (PMID 34699866)
- [gossypol acetic acid results in increased abundance of Gossypol] which results in increased activity of CAT protein (PMID 34699866)
- ponatinib promotes the reaction [[gossypol acetic acid results in increased abundance of Gossypol] which results in increased activity of CAT protein] (PMID 34699866)
- [gossypol acetic acid results in increased abundance of Gossypol] promotes the reaction [ponatinib results in decreased expression of FGFR4 mRNA] (PMID 34699866)
- [gossypol acetic acid results in increased abundance of Gossypol] which results in decreased expression of FGFR4 mRNA (PMID 34699866)
- ponatinib promotes the reaction [[gossypol acetic acid results in increased abundance of Gossypol] which results in decreased expression of FGFR4 mRNA] (PMID 34699866)
- [gossypol acetic acid results in increased abundance of Gossypol] promotes the reaction [ponatinib results in increased expression of TRP53 protein] (PMID 34699866)
- [gossypol acetic acid results in increased abundance of Gossypol] which results in increased expression of TRP53 protein (PMID 34699866)
- ponatinib promotes the reaction [[gossypol acetic acid results in increased abundance of Gossypol] which results in increased expression of TRP53 protein] (PMID 34699866)
- [gossypol acetic acid results in increased abundance of Gossypol] promotes the reaction [ponatinib results in decreased expression of VEGFA protein] (PMID 34699866)
- [gossypol acetic acid results in increased abundance of Gossypol] which results in decreased expression of VEGFA protein (PMID 34699866)
- ponatinib promotes the reaction [[gossypol acetic acid results in increased abundance of Gossypol] which results in decreased expression of VEGFA protein] (PMID 34699866)

Effects on cell and tissue processes:
- BAK1 protein affects the reaction [gossypol acetic acid results in increased cell death], in Embryo, Mammalian, Fibroblasts, Cells, Cultured (PMID 29938581)
- BAX protein affects the reaction [gossypol acetic acid results in increased cell death], in Embryo, Mammalian, Fibroblasts, Cells, Cultured (PMID 29938581)
- gossypol acetic acid results in increased cell death, in Embryo, Mammalian, Fibroblasts, Cells, Cultured (PMID 29938581)
- [gossypol acetic acid results in increased abundance of Gossypol] promotes the reaction [[ponatinib affects detection of oxidative stress] which results in decreased abundance of Malondialdehyde] (PMID 34699866)
- [gossypol acetic acid results in increased abundance of Gossypol] promotes the reaction [[ponatinib affects detection of oxidative stress] which results in increased abundance of Glutathione] (PMID 34699866)
- [gossypol acetic acid results in increased abundance of Gossypol] which affects detection of oxidative stress (PMID 34699866)
- ponatinib promotes the reaction [[gossypol acetic acid results in increased abundance of Gossypol] which affects detection of oxidative stress] (PMID 34699866)
- gossypol acetic acid results in increased mitochondrial depolarization, in Embryo, Mammalian, Fibroblasts, Cells, Cultured, Mitochondria (PMID 29938581)
- [gossypol acetic acid results in increased abundance of Gossypol] promotes the reaction [ponatinib results in decreased mitotic cell cycle process] (PMID 34699866)
- [gossypol acetic acid results in increased abundance of Gossypol] which results in decreased mitotic cell cycle process (PMID 34699866)
- ponatinib promotes the reaction [[gossypol acetic acid results in increased abundance of Gossypol] which results in decreased mitotic cell cycle process] (PMID 34699866)
- [gossypol acetic acid results in increased abundance of Gossypol] promotes the reaction [ponatinib results in increased necrotic cell death] (PMID 34699866)
- [gossypol acetic acid results in increased abundance of Gossypol] which results in increased necrotic cell death (PMID 34699866)
- ponatinib promotes the reaction [[gossypol acetic acid results in increased abundance of Gossypol] which results in increased necrotic cell death] (PMID 34699866)
- [gossypol acetic acid results in increased abundance of Gossypol] promotes the reaction [ponatinib results in increased superoxide dismutase activity] (PMID 34699866)
- [gossypol acetic acid results in increased abundance of Gossypol] which results in increased superoxide dismutase activity (PMID 34699866)
- ponatinib promotes the reaction [[gossypol acetic acid results in increased abundance of Gossypol] which results in increased superoxide dismutase activity] (PMID 34699866)
